MNXR194928: reaction in the MetaNetX namespace

Reaction: EntB (MNXM1137280) + dodecanoate (MNXM402) = Lauroyl-EntB (MNXM1137283) + H2O (WATER)
Not balanced or not checked.
Compounds:
- EntB (MNXM1137280; sabiorkM:31608)
- dodecanoate (MNXM402; chebi:18262), C12H23O2, charge -1, SMILES CCCCCCCCCCCC(=O)[O-]
- Lauroyl-EntB (MNXM1137283; sabiorkM:31611)
- H2O (WATER; mnx:WATER), H2O, charge 0, SMILES [H]O[H]
EC numbers: 3.1.2

The same reaction in each source database:
- SABIO-RK 15490: H2O + Lauroyl-EntB = Dodecanoate + EntB
